homoglutathione
Azumapecten farreri, Comparative Toxicogenomics Database, MeSH C402172

Effects on cell and tissue processes:
- [sodium arsenate affects glutathione metabolic process] which results in decreased abundance of homoglutathione, in Gills (PMID 36459772)
